The DNA Damage Response During the Life Cycle of Human Papillomaviruses
Modulation of the DNA Damage Response During the Life Cycle of Human Papillomaviruses. Daniel C. Anacker, et al. Virus Res. ;231:41-49. PMC5325762, F3

ATM is activated in response to DSBs and repairs damaged DNA through homologous recombination (HR). DSBs breaks are sensed by the MRN (Mre11, Rad50, and Nbs1) complex, which recruits and activates ATM through direct interaction with NBS1. Activated ATM in turn phosphorylates numerous downstream targets (p), including H2AX (γ), in turn providing a docking site for the binding of MDC1. MDC1 recruits the ubiquitin ligases RNF8/RNF168, which ubiquitylate (u) H2A/H2AX and promotes the recruitment of other DNA repair factors, including 53BP1 and BRCA1. ATM signaling to Chk2, p53 and the p38/MK2 kinase complex facilitates cell cycle arrest and DNA repair, or apoptosis of the damage is too extensive.

Text mining of the figure suggests these Homo sapiens genes: ATM, RAD50, MDC1, RNF168, MRE11, BRCA1
